CLEC1B: innate immunity interactions
Curated in InnateDB. Organism: Homo sapiens.

CLEC1B physically interacts with SYK (physical interaction). gst pull down, platelet, blood, PMID 16174766